EC 1.1.1.203: uronate dehydrogenase (BRENDA) (part 1 of 3)
Synonyms: Atu3143, CsUDH, D-galacturonate (uronate) dehydrogenase, D-GalUA oxidoreductase, EC 1.2.1.35, galacturonate acid reductase, galacturonate oxidoreductase, GalUR, Gor, PfUDH, PmUDH, PnUDH, poly-d-galacturonase, PSPTO_1053, PsUDH, Udh, uronate dehydrogenase, uronate:NAD-oxidoreductase, uronic acid dehydrogenase
KEGG pathways: Ascorbate and aldarate metabolism; Pentose and glucuronate interconversions
BRENDA pathways: ascorbate metabolism; degradation of sugar acids
MetaCyc pathways: D-galacturonate degradation II; D-galacturonate degradation III; D-glucuronate degradation II; D-glucuronate degradation III

Bateman, D.F.; Kosuge, T.; Kilgore, W.W. Purification and properties of uronate dehydrogenase from Pseudomonas syringae (1970), Arch. Biochem. Biophys., 136, 97-105.
Organisms: Pseudomonas syringae
Natural substrates and products: D-galacturonate + NAD+ + H2O => D-galactarate + NADH + H+ (50% of the activity compared to D-glucoronate); D-glucuronate + NAD+ + H2O => D-glucaric acid + NADH + H+ (strong substrate specificity, best substrate)
Cofactors: NAD+ (can not be replaced by NADP+)
Inhibitors (-): Hg2+ (complete inhibition at 1 mM)
KM: 0.057 mM for D-galacturonate; 0.15 mM for D-glucuronate; 5.3 mM for NAD+ (with 0.67 mM D-galacturonate)
Specific activity: 5.2 µmol/min/mg
Source tissue: cell culture
pH optimum: 7-8.4
pH stability: 6.5 (50% remaining activity); 9.4 (50% remaining activity)
Thermal stability: 25 °C (stable); 30-35 °C (loss of activity after 30 min)
Stability: NAD+ increases stability
Storage: -10°C, 50 mM Tris-HCl, pH 7.2, 2.9 mM NAD+, less then 10% loss of activity up to 6 months
Purification: to homogeneity, chromatography techniques

Wagner, G.; Hollmann, S. Uronic acid dehydrogenase from Pseudomonas syringae. Purification and properties (1976), Eur. J. Biochem., 61, 589-596.
Organisms: Pseudomonas syringae
Natural substrates and products: D-glucuronate + NAD+ <=> D-glucaric acid 3,6-lactone + NADH + H+ (weak reversible reaction, 3% of the activity compared to the forward reaction); D-glucuronate + NAD+ + H2O => D-glucaric acid + NADH + H+
Substrates and products: D-galacturonate + NAD+ + H2O -> D-galactarate + NADH + H+
Cofactors: NAD+
Inhibitors (-): KCN (15% inhibition at 1 mM); N-ethylmaleimide (inhibition at 1 mM, reversal by an excess of L-cysteine); NADH (competitive inhibition, Ki: 0.06 mM); p-chloromercuribenzoic acid (60% inhibition at 1 mM, reversal by an excess of L-cysteine)
KM: 0.054 mM for D-galacturonate; 0.08 mM for NAD+; 0.37 mM for D-glucuronate
kcat: 26.7 s-1 for D-galacturonate; 80 s-1 for D-glucuronate
Specific activity: 81 µmol/min/mg
Source tissue: cell culture
Subunits: dimer (2 * 30500, SDS-PAGE, subunits alone inactive)
Molecular weight: 30500 Da (2 * 30500, SDS-PAGE, subunits alone inactive); 59000 Da (gel filtration, ultracentrifugation)
Temperature optimum: 37 °C
Thermal stability: 15 °C (stable for 24 h); 25 °C (15% loss of activity within 2 h); 37 °C (90% loss of activity within 60 min)
Stability: DTT and dithioerythritol have protective function against thermal destruction
Storage: -20°C, 50 mM sodium diphosphate-HCl, pH 8.0, 0.1% bovine serum albumin, no loss of activity; 4°C, 50 mM sodium diphosphate-HCl, pH 8.0, 30% glycerol, 5% loss of activity within 1 month
Purification: to homogeneity, chromatography techniques
Renaturation: treatment with 8 M urea and 24 h dialysis: 10% of initial activity

Moon, T.S.; Yoon, S.H.; Tsang Mui Ching, M.J.; Lanza, A.M.; Prather, K.L. Enzymatic assay of D-glucuronate using uronate dehydrogenase (2009), Anal. Biochem., 392, 183-185.
Organisms: Agrobacterium tumefaciens, Agrobacterium tumefaciens C58 / ATCC 33970
Substrates and products: D-glucuronate + NAD+ + H2O -> D-glucaric acid + NADH + H+ [Agrobacterium tumefaciens, Agrobacterium tumefaciens C58 / ATCC 33970]
Cofactors: NAD+ [Agrobacterium tumefaciens]
Storage: 4°C, 6 months [Agrobacterium tumefaciens]
Application: degradation (development of a simple and specific assay for D-glucuronate using Udh, stability in solution and high activity of Udh, as well as its relatively easy purification method, provide researchers with an alternative method to study D-glucuronate-related metabolism) [Agrobacterium tumefaciens]
Names used: Udh [Agrobacterium tumefaciens]

Moon, T.S.; Yoon, S.H.; Lanza, A.M.; Roy-Mayhew, J.D.; Prather, K.L. Production of glucaric acid from a synthetic pathway in recombinant Escherichia coli (2009), Appl. Environ. Microbiol., 75, 589-595.
Organisms: Pseudomonas syringae pv. tomato, Pseudomonas syringae pv. tomato DC3000
Protein: udh (Q888H1) (udh (Q888H1): pv. tomato DC3000) [Pseudomonas syringae pv. tomato, Pseudomonas syringae pv. tomato DC3000]
Substrates and products: D-glucuronate + NAD+ + H2O -> D-glucaric acid + NADH + H+ (inclusion of a third enzyme, Udh, apart from myo-inositol-1-phosphate synthase (Ino1) from Saccharomyces cerevisiae and myo-inositol oxygenase (MIOX) from mice, facilitates conversion of D-glucuronate to D-glucaric acid. Up to 1 g/l of glucaric acid is produced with the three enzymes, whereas only 0.27 g/l of glucuronic acid is produced in the system harboring the two genes of INO1 and MIOX. Udh activity is highest, more than 2fold higher than Ino1 activity and 3fold higher than MIOX activity. The high activity of Udh may pull glucose flux through the glucaric acid pathway, leading to a relatively higher titer of glucaric acid) [Pseudomonas syringae pv. tomato, Pseudomonas syringae pv. tomato DC3000]; D-glucuronic acid + NAD+ + H2O -> D-glucaric acid + NADH + H+ (assay at pH 8.0) [Pseudomonas syringae pv. tomato, Pseudomonas syringae pv. tomato DC3000]
Cofactors: NAD+ [Pseudomonas syringae pv. tomato]
Specific activity: 10 µmol/min/mg (value about, culture condition 1-3 days, 30°C) [Pseudomonas syringae pv. tomato]
pH optimum: 8 (assay at) [Pseudomonas syringae pv. tomato]
Cloning: expression in Escherichia coli [Pseudomonas syringae pv. tomato]; Udh subcloned into vector pTrc99A to produce pT1053 and transformed into Escherichia coli BL21 Star (DE3) to construct an Escherichia coli strain carrying INO1, MIOX, and udh [Pseudomonas syringae pv. tomato]
Names used: Udh [Pseudomonas syringae pv. tomato]; uronate dehydrogenase [Pseudomonas syringae pv. tomato]

Yoon, S.H.; Moon, T.S.; Iranpour, P.; Lanza, A.M.; Prather, K.J. Cloning and characterization of uronate dehydrogenases from two pseudomonads and Agrobacterium tumefaciens strain C58 (2009), J. Bacteriol., 191, 1565-1573.
Organisms: Agrobacterium tumefaciens, Agrobacterium tumefaciens C58 / ATCC 33970, Pseudomonas putida KT2440, Pseudomonas syringae pv. tomato, Pseudomonas syringae pv. tomato DC3000
Protein: udh (Q7CRQ0) [Agrobacterium tumefaciens, Agrobacterium tumefaciens C58 / ATCC 33970]; udh (Q88NN6) [Pseudomonas putida KT2440]; udh (Q888H1) [Pseudomonas syringae pv. tomato, Pseudomonas syringae pv. tomato DC3000]
Substrates and products: D-galacturonate + NAD+ + H2O -> D-galactarate + NADH + H+ [Pseudomonas syringae pv. tomato, Agrobacterium tumefaciens, Pseudomonas putida KT2440, Pseudomonas syringae pv. tomato DC3000, Agrobacterium tumefaciens C58 / ATCC 33970]; D-glucuronate + NAD+ + H2O -> D-glucaric acid + NADH + H+ [Pseudomonas syringae pv. tomato, Agrobacterium tumefaciens, Pseudomonas putida KT2440, Pseudomonas syringae pv. tomato DC3000, Agrobacterium tumefaciens C58 / ATCC 33970]
Cofactors: NAD+ [Pseudomonas syringae pv. tomato, Agrobacterium tumefaciens, Pseudomonas putida KT2440]
KM: 0.04 mM for D-galacturonate [Pseudomonas syringae pv. tomato]; 0.1 mM for D-galacturonate [Pseudomonas putida KT2440]; 0.16 mM for D-galacturonate [Agrobacterium tumefaciens]; 0.17 mM for NAD+ [Pseudomonas syringae pv. tomato]; 0.18 mM for NAD+ [Agrobacterium tumefaciens]; 0.21 mM for NAD+ [Pseudomonas putida KT2440]; 0.25 mM for D-glucuronate [Pseudomonas putida KT2440]; 0.28 mM for D-glucuronate [Pseudomonas syringae pv. tomato]; 0.37 mM for D-glucuronate [Agrobacterium tumefaciens]
kcat: 0.24 s-1 for D-galacturonate [Pseudomonas syringae pv. tomato]; 0.3 s-1 for D-galacturonate [Pseudomonas putida KT2440]; 0.55 s-1 for D-glucuronate [Pseudomonas putida KT2440]; 0.74 s-1 for D-glucuronate [Pseudomonas syringae pv. tomato]; 0.92 s-1 for D-galacturonate [Agrobacterium tumefaciens]; 1.9 s-1 for D-glucuronate [Agrobacterium tumefaciens]
Subunits: x * 32000, SDS-PAGE [Agrobacterium tumefaciens]; x * 30000, SDS-PAGE [Pseudomonas syringae pv. tomato, Pseudomonas putida KT2440]
Molecular weight: 30000 Da (x * 30000, SDS-PAGE) [Pseudomonas syringae pv. tomato, Pseudomonas putida KT2440]; 32000 Da (x * 32000, SDS-PAGE) [Agrobacterium tumefaciens]
pH optimum: 7 [Pseudomonas putida KT2440]; 8 [Pseudomonas syringae pv. tomato, Agrobacterium tumefaciens]
Cloning: udh gene from genomic DNA amplified and inserted into pET21b containing a six-His tag and expressed in Escherichia coli BL21(DE3) or inserted into vector pTrc99SE and transformed into Escherichia coli mutant strain MG1655 DELTAuxaC [Pseudomonas syringae pv. tomato, Agrobacterium tumefaciens, Pseudomonas putida KT2440]
Purification: gel filtration [Pseudomonas syringae pv. tomato, Agrobacterium tumefaciens, Pseudomonas putida KT2440]
Names used: Udh [Pseudomonas syringae pv. tomato, Agrobacterium tumefaciens, Pseudomonas putida KT2440]

Parkkinen, T.; Boer, H.; Jaenis, J.; Andberg, M.; Penttilae, M.; Koivula, A.; Rouvinen, J. Crystal structure of uronate dehydrogenase from Agrobacterium tumefaciens (2011), J. Biol. Chem., 286, 27294-27300.
Organisms: Agrobacterium tumefaciens, Agrobacterium tumefaciens C58 / ATCC 33970
Protein: udh (Q7CRQ0) [Agrobacterium tumefaciens, Agrobacterium tumefaciens C58 / ATCC 33970]
Natural substrates and products: D-galacturonate + NAD+ + H2O -> D-galactarate + NADH + H+ [Agrobacterium tumefaciens, Agrobacterium tumefaciens C58 / ATCC 33970]; D-glucuronate + NAD+ + H2O -> D-glucaric acid + NADH + H+ [Agrobacterium tumefaciens, Agrobacterium tumefaciens C58 / ATCC 33970]
Cofactors: NAD+ [Agrobacterium tumefaciens]
Variants: Y136A (inactive. Crystal structure shows changes in the position of residues Ile74 and Ser75. This probably alters the binding of the nicotinamide end of NAD+) [Agrobacterium tumefaciens]
Crystal structure: crystal structures of an apo-form, a ternary form in complex with NADH and product, and an inactive Y136A mutant in complex with NAD+. Enzyme is a homohexamer. The monomer contains a Rossmann fold, essential for nucleotide binding. The ternary complex structure reveals a product, D-galactaro-1,5-lactone, which is bound above the nicotinamide ring. This product rearranges in solution to D-galactaro-1,4-lactone [Agrobacterium tumefaciens]
Names used: Udh [Agrobacterium tumefaciens]

Wagschal, K.; Jordan, D.B.; Lee, C.C.; Younger, A.; Braker, J.D.; Chan, V.J. Biochemical characterization of uronate dehydrogenases from three pseudomonads, Chromohalobacter salixigens, and Polaromonas naphthalenivorans (2015), Enzyme Microb. Technol., 69, 62-68.
Organisms: Chromohalobacter salexigens, Polaromonas naphthalenivorans, Pseudomonas fluorescens, Pseudomonas fluorescens Pf0-1, Pseudomonas mendocina, Pseudomonas syringae pv. tomato, Pseudomonas syringae pv. tomato ATCC BAA-871 / DC3000
Protein: udh (Q888H1) [Pseudomonas syringae pv. tomato, Pseudomonas syringae pv. tomato ATCC BAA-871 / DC3000]
Natural substrates and products: beta-D-galacturonate + NAD+ -> D-galactaro-1,5-lactone + NADH + H+ [Pseudomonas fluorescens, Pseudomonas mendocina, Chromohalobacter salexigens, Polaromonas naphthalenivorans, Pseudomonas syringae pv. tomato, Pseudomonas fluorescens Pf0-1, Pseudomonas syringae pv. tomato ATCC BAA-871 / DC3000]; beta-D-glucuronate + NAD+ -> D-glucaro-1,5-lactone + NADH + H+ [Pseudomonas fluorescens, Pseudomonas mendocina, Chromohalobacter salexigens, Polaromonas naphthalenivorans, Pseudomonas syringae pv. tomato, Pseudomonas fluorescens Pf0-1, Pseudomonas syringae pv. tomato ATCC BAA-871 / DC3000]
Cofactors: NAD+ [Pseudomonas fluorescens, Pseudomonas mendocina, Chromohalobacter salexigens, Pseudomonas syringae pv. tomato]; NAD+ (binding kinetics, overview) [Polaromonas naphthalenivorans]; NADH [Pseudomonas fluorescens, Pseudomonas mendocina, Chromohalobacter salexigens, Polaromonas naphthalenivorans, Pseudomonas syringae pv. tomato]
Inhibitors (-): D-galactaro-1,5-lactone (noncompetitve versus NAD+ and beta-D-glucuronate) [Polaromonas naphthalenivorans]; inhibition mechanisms, overview [Polaromonas naphthalenivorans]; NADH (competitve versus NAD+, noncompetitive versus beta-D-glucuronate) [Polaromonas naphthalenivorans]
Ki: inhibition kinetics, overview [Polaromonas naphthalenivorans]
KM: Michaelis-Menten kinetics and thermodynamics [Pseudomonas fluorescens, Pseudomonas mendocina, Pseudomonas syringae pv. tomato]; steady-state and stopped-flow kinetics, Michaelis-Menten kinetics, and thermodynamics [Polaromonas naphthalenivorans]; 0.053 mM for beta-D-galacturonate (pH 8.0, 25°C, method A) [Pseudomonas mendocina]; 0.06 mM for NAD+ (pH 8.0, 25°C, method B) [Polaromonas naphthalenivorans]; 0.078 mM for NAD+ (pH 8.0, 25°C, method B) [Pseudomonas mendocina]; 0.106 mM for beta-D-galacturonate (pH 8.0, 25°C) [Pseudomonas fluorescens]; 0.107 mM for beta-D-galacturonate (pH 8.0, 25°C) [Pseudomonas syringae pv. tomato]; 0.138 mM for beta-D-galacturonate (pH 8.0, 25°C, method B) [Pseudomonas mendocina]; 0.148 mM for beta-D-galacturonate (pH 8.0, 25°C, method A) [Polaromonas naphthalenivorans]; 0.16 mM for beta-D-galacturonate (pH 8.0, 25°C) [Chromohalobacter salexigens]; 0.24 mM for NAD+ (pH 8.0, 25°C) [Chromohalobacter salexigens]; 0.25 mM for NAD+ (pH 8.0, 25°C) [Pseudomonas fluorescens]; 0.25 mM for NAD+ (pH 8.0, 25°C, method A) [Pseudomonas mendocina]; 0.279 mM for beta-D-galacturonate (pH 8.0, 25°C, method B) [Polaromonas naphthalenivorans]; 0.37 mM for NAD+ (pH 8.0, 25°C) [Pseudomonas syringae pv. tomato]; 0.4 mM for NAD+ (pH 8.0, 25°C, method A) [Polaromonas naphthalenivorans]; 0.48 mM for beta-D-glucuronate (pH 8.0, 25°C, method A) [Pseudomonas mendocina]; 0.69 mM for beta-D-glucuronate (pH 8.0, 25°C) [Pseudomonas fluorescens]; 1.08 mM for beta-D-glucuronate (pH 8.0, 25°C, method B) [Pseudomonas mendocina]; 1.27 mM for beta-D-glucuronate (pH 8.0, 25°C) [Chromohalobacter salexigens]; 1.3 mM for beta-D-glucuronate (pH 8.0, 25°C, method A) [Polaromonas naphthalenivorans]; 1.34 mM for beta-D-glucuronate (pH 8.0, 25°C) [Pseudomonas syringae pv. tomato]; 1.94 mM for beta-D-glucuronate (pH 8.0, 25°C, method B) [Polaromonas naphthalenivorans]
kcat: 15.3 s-1 for beta-D-galacturonate (pH 8.0, 25°C) [Chromohalobacter salexigens]; 17.1 s-1 for beta-D-galacturonate (pH 8.0, 25°C) [Pseudomonas fluorescens]; 17.4 s-1 for beta-D-galacturonate (pH 8.0, 25°C, method A) [Pseudomonas mendocina]; 17.9 s-1 for beta-D-galacturonate (pH 8.0, 25°C, method B) [Pseudomonas mendocina]; 27.8 s-1 for beta-D-galacturonate (pH 8.0, 25°C) [Pseudomonas syringae pv. tomato]; 33.8 s-1 for beta-D-galacturonate (pH 8.0, 25°C, method A) [Polaromonas naphthalenivorans]; 51.6 s-1 for beta-D-galacturonate (pH 8.0, 25°C, method B) [Polaromonas naphthalenivorans]; 101 s-1 for beta-D-glucuronate (pH 8.0, 25°C, method B) [Pseudomonas mendocina]; 119 s-1 for beta-D-glucuronate (pH 8.0, 25°C) [Chromohalobacter salexigens]; 152 s-1 for beta-D-glucuronate (pH 8.0, 25°C) [Pseudomonas fluorescens]; 159 s-1 for beta-D-glucuronate (pH 8.0, 25°C, method A) [Pseudomonas mendocina]; 212 s-1 for beta-D-glucuronate (pH 8.0, 25°C, method B) [Polaromonas naphthalenivorans]; 217 s-1 for beta-D-glucuronate (pH 8.0, 25°C) [Pseudomonas syringae pv. tomato]; 274 s-1 for beta-D-glucuronate (pH 8.0, 25°C, method A) [Polaromonas naphthalenivorans]
kcat/KM: Michaelis-Menten kinetics and thermodynamics [Chromohalobacter salexigens]; 93.5 mM-1 s-1 for beta-D-glucuronate (pH 8.0, 25°C, method B) [Pseudomonas mendocina]; 93.7 mM-1 s-1 for beta-D-glucuronate (pH 8.0, 25°C) [Chromohalobacter salexigens]; 96 mM-1 s-1 for beta-D-galacturonate (pH 8.0, 25°C) [Chromohalobacter salexigens]; 109 mM-1 s-1 for beta-D-glucuronate (pH 8.0, 25°C, method B) [Polaromonas naphthalenivorans]; 130 mM-1 s-1 for beta-D-galacturonate (pH 8.0, 25°C, method B) [Pseudomonas mendocina]; 161 mM-1 s-1 for beta-D-galacturonate (pH 8.0, 25°C) [Pseudomonas fluorescens]; 162 mM-1 s-1 for beta-D-glucuronate (pH 8.0, 25°C) [Pseudomonas syringae pv. tomato]; 185 mM-1 s-1 for beta-D-galacturonate (pH 8.0, 25°C, method B) [Polaromonas naphthalenivorans]; 211 mM-1 s-1 for beta-D-glucuronate (pH 8.0, 25°C, method A) [Polaromonas naphthalenivorans]; 220 mM-1 s-1 for beta-D-glucuronate (pH 8.0, 25°C) [Pseudomonas fluorescens]; 228 mM-1 s-1 for beta-D-galacturonate (pH 8.0, 25°C, method A) [Polaromonas naphthalenivorans]; 260 mM-1 s-1 for beta-D-galacturonate (pH 8.0, 25°C) [Pseudomonas syringae pv. tomato]; 328 mM-1 s-1 for beta-D-galacturonate (pH 8.0, 25°C, method A) [Pseudomonas mendocina]; 331 mM-1 s-1 for beta-D-glucuronate (pH 8.0, 25°C, method A) [Pseudomonas mendocina]
Function: evolution (UDH is a member of the short-chain dehydrogenase/reductase(SDR) superfamily, whose members typically contain a single domain having a highly variable C-terminal substrate binding site, reflecting the diverse nature of SDR substrates and attendant substrate binding site structures, and a conserved N-terminal cofactor binding site) [Pseudomonas fluorescens, Pseudomonas mendocina, Chromohalobacter salexigens, Polaromonas naphthalenivorans, Pseudomonas syringae pv. tomato]
Subunits: amino acid sequence comparisons with Rossmann fold, NAD+ and substrate binding sequences, and catalytic residues TyrxxxLys and S/T, overview [Pseudomonas fluorescens, Pseudomonas mendocina, Chromohalobacter salexigens, Polaromonas naphthalenivorans, Pseudomonas syringae pv. tomato]
pH optimum: 8 (assay at) [Pseudomonas fluorescens, Pseudomonas mendocina, Chromohalobacter salexigens, Polaromonas naphthalenivorans, Pseudomonas syringae pv. tomato]
Temperature optimum: 25 °C (assay at) [Pseudomonas fluorescens, Pseudomonas mendocina, Chromohalobacter salexigens, Polaromonas naphthalenivorans, Pseudomonas syringae pv. tomato]
Crystal structure: enzyme structure, PDB ID 3AY3 [Chromohalobacter salexigens]
Cloning: gene udh, recombinant expression of His6-tagged enzyme in Escherichia coli strain BL21(DE3) [Pseudomonas fluorescens, Pseudomonas mendocina, Chromohalobacter salexigens, Polaromonas naphthalenivorans, Pseudomonas syringae pv. tomato]
Purification: recombinant His6-tagged enzyme from Escherichia coli strain BL21(DE3) by nickel affinity chromatography and gel filtration [Pseudomonas fluorescens, Pseudomonas mendocina, Chromohalobacter salexigens, Polaromonas naphthalenivorans, Pseudomonas syringae pv. tomato]
Names used: CsUDH [Chromohalobacter salexigens]; PfUDH [Pseudomonas fluorescens]; PmUDH [Pseudomonas mendocina]; PnUDH [Polaromonas naphthalenivorans]; PSPTO_1053 [Pseudomonas syringae pv. tomato]; PsUDH [Pseudomonas syringae pv. tomato]; Udh [Pseudomonas fluorescens, Pseudomonas mendocina, Chromohalobacter salexigens, Polaromonas naphthalenivorans, Pseudomonas syringae pv. tomato]

Pick, A.; Schmid, J.; Sieber, V. Characterization of uronate dehydrogenases catalysing the initial step in an oxidative pathway (2015), Microb. Biotechnol., 8, 633-643.
Organisms: Agrobacterium tumefaciens, Agrobacterium tumefaciens C58 / ATCC 33970, Fulvimarina pelagi, Oceanicola granulosus, Oceanicola granulosus DSM 15982, Streptomyces viridochromogenes, Streptomyces viridochromogenes DSM 40736, Pseudomonas syringae pv. tomato, Pseudomonas syringae pv. tomato DC3000
Protein: udh (Q7CRQ0) [Agrobacterium tumefaciens, Agrobacterium tumefaciens C58 / ATCC 33970]; udh (Q888H1) [Pseudomonas syringae pv. tomato, Pseudomonas syringae pv. tomato DC3000]
Natural substrates and products: beta-D-galacturonate + NAD+ -> D-galactaro-1,5-lactone + NADH + H+ [Streptomyces viridochromogenes, Pseudomonas syringae pv. tomato, Agrobacterium tumefaciens, Fulvimarina pelagi, Oceanicola granulosus, Oceanicola granulosus DSM 15982, Streptomyces viridochromogenes DSM 40736, Pseudomonas syringae pv. tomato DC3000, Agrobacterium tumefaciens C58 / ATCC 33970]; beta-D-glucuronate + NAD+ -> D-glucaro-1,5-lactone + NADH + H+ [Streptomyces viridochromogenes, Pseudomonas syringae pv. tomato, Agrobacterium tumefaciens, Fulvimarina pelagi, Oceanicola granulosus, Oceanicola granulosus DSM 15982, Streptomyces viridochromogenes DSM 40736, Pseudomonas syringae pv. tomato DC3000, Agrobacterium tumefaciens C58 / ATCC 33970]
Substrates and products: D-mannuronate + NAD+ -> ? + NADH + H+ [Streptomyces viridochromogenes, Pseudomonas syringae pv. tomato, Agrobacterium tumefaciens, Fulvimarina pelagi, Oceanicola granulosus, Oceanicola granulosus DSM 15982, Streptomyces viridochromogenes DSM 40736, Pseudomonas syringae pv. tomato DC3000, Agrobacterium tumefaciens C58 / ATCC 33970]; substrate and cofactor specificity of Udhs, overview [Streptomyces viridochromogenes, Pseudomonas syringae pv. tomato, Agrobacterium tumefaciens, Fulvimarina pelagi, Oceanicola granulosus, Oceanicola granulosus DSM 15982, Streptomyces viridochromogenes DSM 40736, Pseudomonas syringae pv. tomato DC3000, Agrobacterium tumefaciens C58 / ATCC 33970]
Cofactors: NAD+ [Streptomyces viridochromogenes, Pseudomonas syringae pv. tomato, Agrobacterium tumefaciens, Fulvimarina pelagi, Oceanicola granulosus]; NADH [Streptomyces viridochromogenes, Pseudomonas syringae pv. tomato, Agrobacterium tumefaciens, Fulvimarina pelagi, Oceanicola granulosus]
KM: Michaelis-Menten kinetics [Streptomyces viridochromogenes, Pseudomonas syringae pv. tomato, Agrobacterium tumefaciens, Fulvimarina pelagi, Oceanicola granulosus]; 0.02 mM for beta-D-galacturonate (recombinant His-tagged enzyme, pH and temperature not specified in the publication, Tris buffer) [Fulvimarina pelagi]; 0.03 mM for beta-D-galacturonate (recombinant His-tagged enzyme, pH and temperature not specified in the publication, potassium phosphate buffer) [Fulvimarina pelagi]; 0.03 mM for beta-D-galacturonate (recombinant His-tagged enzyme, pH and temperature not specified in the publication, Tris buffer) [Pseudomonas syringae pv. tomato]; 0.04 mM for beta-D-galacturonate (recombinant His-tagged enzyme, pH and temperature not specified in the publication, potassium phosphate buffer) [Pseudomonas syringae pv. tomato]; 0.1 mM for NAD+ (recombinant His-tagged enzyme, pH and temperature not specified in the publication, potassium phosphate buffer) [Streptomyces viridochromogenes, Agrobacterium tumefaciens]; 0.1 mM for beta-D-galacturonate (recombinant His-tagged enzyme, pH and temperature not specified in the publication, Tris buffer) [Agrobacterium tumefaciens]; 0.14 mM for beta-D-glucuronate (recombinant His-tagged enzyme, pH and temperature not specified in the publication, Tris buffer) [Pseudomonas syringae pv. tomato]; 0.2 mM for NAD+ (recombinant His-tagged enzyme, pH and temperature not specified in the publication, potassium phosphate buffer) [Pseudomonas syringae pv. tomato, Fulvimarina pelagi]; 0.2 mM for beta-D-galacturonate (recombinant His-tagged enzyme, pH and temperature not specified in the publication, potassium phosphate buffer) [Streptomyces viridochromogenes]; 0.2 mM for beta-D-glucuronate (recombinant His-tagged enzyme, pH and temperature not specified in the publication, Tris buffer) [Agrobacterium tumefaciens, Fulvimarina pelagi]; 0.3 mM for beta-D-glucuronate (recombinant His-tagged enzyme, pH and temperature not specified in the publication, potassium phosphate buffer) [Streptomyces viridochromogenes, Fulvimarina pelagi]; 0.3 mM for beta-D-galacturonate (recombinant His-tagged enzyme, pH and temperature not specified in the publication, potassium phosphate buffer) [Agrobacterium tumefaciens]; 0.4 mM for NAD+ (recombinant His-tagged enzyme, pH and temperature not specified in the publication, potassium phosphate buffer) [Oceanicola granulosus]; 0.5 mM for beta-D-glucuronate (recombinant His-tagged enzyme, pH and temperature not specified in the publication, potassium phosphate buffer) [Pseudomonas syringae pv. tomato]; 1 mM for beta-D-glucuronate (recombinant His-tagged enzyme, pH and temperature not specified in the publication, potassium phosphate buffer) [Agrobacterium tumefaciens]; 6.4 mM for D-Mannuronate (recombinant His-tagged enzyme, pH and temperature not specified in the publication, Tris buffer) [Fulvimarina pelagi]; 7.3 mM for D-Mannuronate (recombinant His-tagged enzyme, pH and temperature not specified in the publication, Tris buffer) [Pseudomonas syringae pv. tomato]; 8.3 mM for D-Mannuronate (recombinant His-tagged enzyme, pH and temperature not specified in the publication, Tris buffer) [Agrobacterium tumefaciens]; 9 mM for D-Mannuronate (recombinant His-tagged enzyme, pH and temperature not specified in the publication, Tris buffer) [Streptomyces viridochromogenes]; 9.5 mM for D-Mannuronate (recombinant His-tagged enzyme, pH and temperature not specified in the publication, potassium phosphate buffer) [Fulvimarina pelagi]; 13.6 mM for D-Mannuronate (recombinant His-tagged enzyme, pH and temperature not specified in the publication, potassium phosphate buffer) [Streptomyces viridochromogenes]; 19.4 mM for D-Mannuronate (recombinant His-tagged enzyme, pH and temperature not specified in the publication, potassium phosphate buffer) [Agrobacterium tumefaciens]; 22.05 mM for D-Mannuronate (recombinant His-tagged enzyme, pH and temperature not specified in the publication, potassium phosphate buffer) [Pseudomonas syringae pv. tomato]
KM: 55 mM for beta-D-galacturonate (recombinant His-tagged enzyme, pH and temperature not specified in the publication, Tris buffer) [Oceanicola granulosus]; 59 mM for beta-D-glucuronate (recombinant His-tagged enzyme, pH and temperature not specified in the publication, potassium phosphate buffer) [Oceanicola granulosus]; 64 mM for beta-D-galacturonate (recombinant His-tagged enzyme, pH and temperature not specified in the publication, potassium phosphate buffer) [Oceanicola granulosus]; 64 mM for beta-D-glucuronate (recombinant His-tagged enzyme, pH and temperature not specified in the publication, Tris buffer) [Oceanicola granulosus]; 112 mM for D-Mannuronate (recombinant His-tagged enzyme, pH and temperature not specified in the publication, Tris buffer) [Oceanicola granulosus]; 142 mM for D-Mannuronate (recombinant His-tagged enzyme, pH and temperature not specified in the publication, potassium phosphate buffer) [Oceanicola granulosus]; 465 mM for beta-D-glucuronate (recombinant His-tagged enzyme, pH and temperature not specified in the publication, Tris buffer) [Streptomyces viridochromogenes]; 628 mM for beta-D-galacturonate (recombinant His-tagged enzyme, pH and temperature not specified in the publication, Tris buffer) [Streptomyces viridochromogenes]
kcat: 3 s-1 for beta-D-galacturonate (recombinant His-tagged enzyme, pH and temperature not specified in the publication, potassium phosphate buffer) [Oceanicola granulosus]; 3.4 s-1 for D-Mannuronate (recombinant His-tagged enzyme, pH and temperature not specified in the publication, Tris buffer) [Oceanicola granulosus]; 4 s-1 for D-Mannuronate (recombinant His-tagged enzyme, pH and temperature not specified in the publication, potassium phosphate buffer) [Oceanicola granulosus]; 4 s-1 for beta-D-galacturonate (recombinant His-tagged enzyme, pH and temperature not specified in the publication, Tris buffer) [Oceanicola granulosus]; 6 s-1 for beta-D-glucuronate (recombinant His-tagged enzyme, pH and temperature not specified in the publication, potassium phosphate buffer) [Oceanicola granulosus]; 6.4 s-1 for D-Mannuronate (recombinant His-tagged enzyme, pH and temperature not specified in the publication, Tris buffer) [Pseudomonas syringae pv. tomato]; 7 s-1 for NAD+ (recombinant His-tagged enzyme, pH and temperature not specified in the publication, potassium phosphate buffer) [Oceanicola granulosus]; 7 s-1 for D-Mannuronate (recombinant His-tagged enzyme, pH and temperature not specified in the publication, potassium phosphate buffer) [Pseudomonas syringae pv. tomato]; 7 s-1 for beta-D-glucuronate (recombinant His-tagged enzyme, pH and temperature not specified in the publication, Tris buffer) [Oceanicola granulosus]; 8 s-1 for D-Mannuronate (recombinant His-tagged enzyme, pH and temperature not specified in the publication, Tris buffer) [Streptomyces viridochromogenes]; 9 s-1 for D-Mannuronate (recombinant His-tagged enzyme, pH and temperature not specified in the publication, potassium phosphate buffer) [Streptomyces viridochromogenes]; 10 s-1 for beta-D-galacturonate (recombinant His-tagged enzyme, pH and temperature not specified in the publication, Tris buffer) [Fulvimarina pelagi]; 13 s-1 for beta-D-galacturonate (recombinant His-tagged enzyme, pH and temperature not specified in the publication, potassium phosphate buffer) [Fulvimarina pelagi]; 17 s-1 for beta-D-galacturonate (recombinant His-tagged enzyme, pH and temperature not specified in the publication, potassium phosphate buffer) [Streptomyces viridochromogenes]; 21 s-1 for beta-D-galacturonate (recombinant His-tagged enzyme, pH and temperature not specified in the publication, Tris buffer) [Pseudomonas syringae pv. tomato]; 23 s-1 for beta-D-galacturonate (recombinant His-tagged enzyme, pH and temperature not specified in the publication, Tris buffer) [Streptomyces viridochromogenes]; 29 s-1 for beta-D-galacturonate (recombinant His-tagged enzyme, pH and temperature not specified in the publication, potassium phosphate buffer) [Pseudomonas syringae pv. tomato]; 53 s-1 for beta-D-glucuronate (recombinant His-tagged enzyme, pH and temperature not specified in the publication, Tris buffer) [Streptomyces viridochromogenes]; 58 s-1 for beta-D-glucuronate (recombinant His-tagged enzyme, pH and temperature not specified in the publication, Tris buffer) [Fulvimarina pelagi]; 59 s-1 for beta-D-galacturonate (recombinant His-tagged enzyme, pH and temperature not specified in the publication, potassium phosphate buffer) [Agrobacterium tumefaciens]; 62 s-1 for NAD+ (recombinant His-tagged enzyme, pH and temperature not specified in the publication, potassium phosphate buffer) [Streptomyces viridochromogenes]; 63 s-1 for beta-D-glucuronate (recombinant His-tagged enzyme, pH and temperature not specified in the publication, Tris buffer) [Pseudomonas syringae pv. tomato]; 75 s-1 for beta-D-glucuronate (recombinant His-tagged enzyme, pH and temperature not specified in the publication, potassium phosphate buffer) [Streptomyces viridochromogenes]; 76 s-1 for beta-D-galacturonate (recombinant His-tagged enzyme, pH and temperature not specified in the publication, Tris buffer) [Agrobacterium tumefaciens]; 78 s-1 for D-Mannuronate (recombinant His-tagged enzyme, pH and temperature not specified in the publication, Tris buffer) [Fulvimarina pelagi]
kcat: 82 s-1 for beta-D-glucuronate (recombinant His-tagged enzyme, pH and temperature not specified in the publication, potassium phosphate buffer) [Fulvimarina pelagi]; 85 s-1 for D-Mannuronate (recombinant His-tagged enzyme, pH and temperature not specified in the publication, potassium phosphate buffer) [Agrobacterium tumefaciens]; 92 s-1 for D-Mannuronate (recombinant His-tagged enzyme, pH and temperature not specified in the publication, Tris buffer) [Agrobacterium tumefaciens]; 107 s-1 for D-Mannuronate (recombinant His-tagged enzyme, pH and temperature not specified in the publication, potassium phosphate buffer) [Fulvimarina pelagi]; 108 s-1 for beta-D-glucuronate (recombinant His-tagged enzyme, pH and temperature not specified in the publication, potassium phosphate buffer) [Pseudomonas syringae pv. tomato]; 113 s-1 for NAD+ (recombinant His-tagged enzyme, pH and temperature not specified in the publication, potassium phosphate buffer) [Fulvimarina pelagi]; 144 s-1 for NAD+ (recombinant His-tagged enzyme, pH and temperature not specified in the publication, potassium phosphate buffer) [Agrobacterium tumefaciens]; 171 s-1 for beta-D-glucuronate (recombinant His-tagged enzyme, pH and temperature not specified in the publication, Tris buffer) [Agrobacterium tumefaciens]; 215 s-1 for NAD+ (recombinant His-tagged enzyme, pH and temperature not specified in the publication, potassium phosphate buffer) [Pseudomonas syringae pv. tomato]; 333 s-1 for beta-D-glucuronate (recombinant His-tagged enzyme, pH and temperature not specified in the publication, potassium phosphate buffer) [Agrobacterium tumefaciens]
kcat/KM: 0.03 mM-1 s-1 for D-Mannuronate (recombinant His-tagged enzyme, pH and temperature not specified in the publication, potassium phosphate buffer) [Oceanicola granulosus]; 0.03 mM-1 s-1 for D-Mannuronate (recombinant His-tagged enzyme, pH and temperature not specified in the publication, Tris buffer) [Oceanicola granulosus]; 0.04 mM-1 s-1 for beta-D-galacturonate (recombinant His-tagged enzyme, pH and temperature not specified in the publication, potassium phosphate buffer) [Oceanicola granulosus]; 0.07 mM-1 s-1 for beta-D-galacturonate (recombinant His-tagged enzyme, pH and temperature not specified in the publication, Tris buffer) [Oceanicola granulosus]; 0.1 mM-1 s-1 for beta-D-glucuronate (recombinant His-tagged enzyme, pH and temperature not specified in the publication, Tris buffer) [Oceanicola granulosus]; 0.11 mM-1 s-1 for beta-D-glucuronate (recombinant His-tagged enzyme, pH and temperature not specified in the publication, potassium phosphate buffer) [Oceanicola granulosus]; 0.3 mM-1 s-1 for D-Mannuronate (recombinant His-tagged enzyme, pH and temperature not specified in the publication, potassium phosphate buffer) [Pseudomonas syringae pv. tomato]; 0.7 mM-1 s-1 for D-Mannuronate (recombinant His-tagged enzyme, pH and temperature not specified in the publication, potassium phosphate buffer) [Streptomyces viridochromogenes]; 0.7 mM-1 s-1 for D-Mannuronate (recombinant His-tagged enzyme, pH and temperature not specified in the publication, Tris buffer) [Streptomyces viridochromogenes]; 4 mM-1 s-1 for D-Mannuronate (recombinant His-tagged enzyme, pH and temperature not specified in the publication, potassium phosphate buffer) [Agrobacterium tumefaciens]; 9 mM-1 s-1 for D-Mannuronate (recombinant His-tagged enzyme, pH and temperature not specified in the publication, Tris buffer) [Pseudomonas syringae pv. tomato]; 11 mM-1 s-1 for D-Mannuronate (recombinant His-tagged enzyme, pH and temperature not specified in the publication, potassium phosphate buffer) [Fulvimarina pelagi]; 11 mM-1 s-1 for D-Mannuronate (recombinant His-tagged enzyme, pH and temperature not specified in the publication, Tris buffer) [Agrobacterium tumefaciens]; 12 mM-1 s-1 for D-Mannuronate (recombinant His-tagged enzyme, pH and temperature not specified in the publication, Tris buffer) [Fulvimarina pelagi]; 88 mM-1 s-1 for beta-D-galacturonate (recombinant His-tagged enzyme, pH and temperature not specified in the publication, potassium phosphate buffer) [Streptomyces viridochromogenes]; 98 mM-1 s-1 for beta-D-galacturonate (recombinant His-tagged enzyme, pH and temperature not specified in the publication, Tris buffer) [Streptomyces viridochromogenes]; 200 mM-1 s-1 for beta-D-galacturonate (recombinant His-tagged enzyme, pH and temperature not specified in the publication, potassium phosphate buffer) [Agrobacterium tumefaciens]; 201 mM-1 s-1 for beta-D-glucuronate (recombinant His-tagged enzyme, pH and temperature not specified in the publication, Tris buffer) [Streptomyces viridochromogenes]; 210 mM-1 s-1 for beta-D-glucuronate (recombinant His-tagged enzyme, pH and temperature not specified in the publication, potassium phosphate buffer) [Pseudomonas syringae pv. tomato]; 257 mM-1 s-1 for beta-D-glucuronate (recombinant His-tagged enzyme, pH and temperature not specified in the publication, potassium phosphate buffer) [Streptomyces viridochromogenes]; 269 mM-1 s-1 for beta-D-glucuronate (recombinant His-tagged enzyme, pH and temperature not specified in the publication, Tris buffer) [Fulvimarina pelagi]; 274 mM-1 s-1 for beta-D-glucuronate (recombinant His-tagged enzyme, pH and temperature not specified in the publication, potassium phosphate buffer) [Fulvimarina pelagi]; 342 mM-1 s-1 for beta-D-glucuronate (recombinant His-tagged enzyme, pH and temperature not specified in the publication, potassium phosphate buffer) [Agrobacterium tumefaciens]; 406 mM-1 s-1 for beta-D-galacturonate (recombinant His-tagged enzyme, pH and temperature not specified in the publication, potassium phosphate buffer) [Fulvimarina pelagi]